Relations of Homo sapiens FAM157B in Comparative Toxicogenomics Database, through Pathway Commons

FAM157B is affected by Tetrachlorobisphenol A [PMID 31326446]; all-trans-retinoic acid [PMID 33167477]; aristolochic acid A [PMID 33212167]; benzo[a]pyrene [PMID 27901495].